Sunscreening Agents
Rattus norvegicus, Comparative Toxicogenomics Database, MeSH D013473

Interactions in context:
- [[Phytochemicals co-treated with Environmental Pollutants co-treated with Food Preservatives co-treated with Plasticizers co-treated with Sunscreening Agents co-treated with Insecticides co-treated with Fungicides, Industrial co-treated with Herbicides] affects the susceptibility to perfluoro-n-nonanoic acid] which results in decreased expression of BDNF protein (PMID 25588985)
- [perfluoro-n-nonanoic acid co-treated with [Phytochemicals co-treated with Environmental Pollutants co-treated with Food Preservatives co-treated with Plasticizers co-treated with Sunscreening Agents co-treated with Insecticides co-treated with Fungicides, Industrial co-treated with Herbicides]] results in increased expression of CYP19A1 mRNA (PMID 25588985)
- [perfluoro-n-nonanoic acid co-treated with [Phytochemicals co-treated with Environmental Pollutants co-treated with Food Preservatives co-treated with Plasticizers co-treated with Sunscreening Agents co-treated with Insecticides co-treated with Fungicides, Industrial co-treated with Herbicides]] results in decreased expression of FSHB protein (PMID 25588985)
- [perfluoro-n-nonanoic acid co-treated with [Phytochemicals co-treated with Environmental Pollutants co-treated with Food Preservatives co-treated with Plasticizers co-treated with Sunscreening Agents co-treated with Insecticides co-treated with Fungicides, Industrial co-treated with Herbicides]] results in decreased expression of HSD11B1 mRNA (PMID 25588985)
- [perfluoro-n-nonanoic acid co-treated with [Phytochemicals co-treated with Environmental Pollutants co-treated with Food Preservatives co-treated with Plasticizers co-treated with Sunscreening Agents co-treated with Insecticides co-treated with Fungicides, Industrial co-treated with Herbicides]] results in decreased expression of HSD17B3 mRNA (PMID 25588985)
- [perfluoro-n-nonanoic acid co-treated with [Phytochemicals co-treated with Environmental Pollutants co-treated with Food Preservatives co-treated with Plasticizers co-treated with Sunscreening Agents co-treated with Insecticides co-treated with Fungicides, Industrial co-treated with Herbicides]] results in decreased expression of LHB protein (PMID 25588985)
- [[Phytochemicals co-treated with Environmental Pollutants co-treated with Food Preservatives co-treated with Plasticizers co-treated with Sunscreening Agents co-treated with Insecticides co-treated with Fungicides, Industrial co-treated with Herbicides] affects the susceptibility to perfluoro-n-nonanoic acid] which results in decreased expression of POMC protein modified form (PMID 25588985)
- [[Phytochemicals co-treated with Environmental Pollutants co-treated with Food Preservatives co-treated with Plasticizers co-treated with Sunscreening Agents co-treated with Insecticides co-treated with Fungicides, Industrial co-treated with Herbicides] affects the susceptibility to perfluoro-n-nonanoic acid] which results in decreased expression of PRL protein (PMID 25588985)
- [perfluoro-n-nonanoic acid co-treated with [Phytochemicals co-treated with Environmental Pollutants co-treated with Food Preservatives co-treated with Plasticizers co-treated with Sunscreening Agents co-treated with Insecticides co-treated with Fungicides, Industrial co-treated with Herbicides]] results in increased expression of SLC22A6 protein (PMID 25588985)
- [Phytochemicals co-treated with Environmental Pollutants co-treated with Food Preservatives co-treated with Plasticizers co-treated with Sunscreening Agents co-treated with Insecticides co-treated with Fungicides, Industrial co-treated with Herbicides] inhibits the reaction [perfluoro-n-nonanoic acid results in decreased expression of SLCO4C1 protein] (PMID 25588985)
